Kinetic measurements of one enzymatic reaction
Pseudomonas sp.: Acting on peptide bonds (peptide hydrolases) (EC 3.4), ipuF (Q936S7). Source: Transformation of isopropylamine to L-alaninol by Pseudomonas sp. strain KIE171 involves N-glutamylated intermediates (PMID 11976110).
  forward direction; rate law Michaelis-Menten; recombinant; pH 8, 30 °C; Vmax 0.0002233 mol s^-1 g^-1, concentration(gamma-Glutamyl-isopropylamide) 0.01 to 0.1 M, Km(gamma-Glutamyl-isopropylamide) 0.065 M

Reaction: H2O + gamma-Glutamyl-isopropylamide <-> L-Glutamate + 2-Aminopropane (SABIO-RK)